Pathway: N(7)-methylguanine-tRNA biosynthesis
Organism: Rhodopseudomonas palustris (strain BisB18)

Class: tRNA modification

Member: tRNA (guanine-N(7)-)-methyltransferase, gene trmB (RPC_0474), UniProt Q21C37, EC 2.1.1.33
  guanosine(46) in tRNA + S-adenosyl-L-methionine = N(7)-methylguanosine(46) in tRNA + S-adenosyl-L-homocysteine [RHEA:42708]
  Evidence for the pathway: by sequence model
